RHEA:22076: [protein] with 2 [4Fe-4S] clusters + sulfite + 6 AH2 + 2 S-adenosyl-L-methionine = [protein] with [8Fe-9S-C] cluster + 5'-deoxyadenosine + L-methionine + 6 A + S-adenosyl-L-homocysteine + 3 H2O + 8 H(+)

Left side:
- [protein] with 2 [4Fe-4S] clusters: GENERIC:20597; reactive part [4Fe-4S](2+) cluster (CHEBI:33722, position A); reactive part [4Fe-4S](2+) cluster (CHEBI:33722, position B)
- sulfite: CHEBI:17359; formula O3S, charge -2; SMILES O=S([O-])[O-]
- 6 x AH2 [hydrogen donor]: CHEBI:17499; formula H2R, charge 0; SMILES [H]*[H]
- 2 x S-adenosyl-L-methionine [S-adenosyl-L-methionine zwitterion]: CHEBI:59789; formula C15H23N6O5S, charge 1; SMILES C[S+](CC[C@H]([NH3+])C(=O)[O-])C[C@H]1O[C@@H](n2cnc3c(N)ncnc32)[C@H](O)[C@@H]1O
Right side:
- [protein] with [8Fe-9S-C] cluster: GENERIC:20598; reactive part [8Fe-9S-C] cluster (CHEBI:85715)
- 5'-deoxyadenosine: CHEBI:17319; formula C10H13N5O3, charge 0; SMILES C[C@H]1O[C@@H](n2cnc3c(N)ncnc32)[C@H](O)[C@@H]1O
- L-methionine [L-methionine zwitterion]: CHEBI:57844; formula C5H11NO2S, charge 0; SMILES CSCC[C@H]([NH3+])C(=O)[O-]
- S-adenosyl-L-homocysteine [S-adenosyl-L-homocysteine zwitterion]: CHEBI:57856; formula C14H20N6O5S, charge 0; SMILES Nc1ncnc2c1ncn2[C@@H]1O[C@H](CSCC[C@H]([NH3+])C(=O)[O-])[C@@H](O)[C@H]1O
- 6 x A [hydrogen acceptor]: CHEBI:13193; formula R, charge 0; SMILES *
- 3 x H2O [water]: CHEBI:15377; formula H2O, charge 0; SMILES O
- 8 x H(+) [hydron]: CHEBI:15378; formula H, charge 1; SMILES [H+]
Reaction SMILES (left to right): [SH]12[Fe]3[SH]4[Fe]1[SH]1[Fe+]2[SH]3[Fe+]41.[SH]12[Fe]3[SH]4[Fe]1[SH]1[Fe+]2[SH]3[Fe+]41.O=S([O-])[O-].[H]*[H].[H]*[H].[H]*[H].[H]*[H].[H]*[H].[H]*[H].C[S+](CC[C@H]([NH3+])C(=O)[O-])C[C@H]1O[C@@H](N2C=NC3=C2N=CN=C3N)[C@H](O)[C@@H]1O.C[S+](CC[C@H]([NH3+])C(=O)[O-])C[C@H]1O[C@@H](N2C=NC3=C2N=CN=C3N)[C@H](O)[C@@H]1O>>S1[Fe]23[SH]4[Fe]5[SH]2[Fe]26S[Fe]78[SH]9[Fe]%10[SH]%11[Fe]19[C-4]3271[Fe]4(S[Fe]%111[SH]%108)[SH]56.C[C@H]1O[C@@H](N2C=NC3=C(N)N=CN=C32)[C@H](O)[C@@H]1O.CSCC[C@H]([NH3+])C(=O)[O-].*.*.*.*.*.*.NC1=NC=NC2=C1N=CN2[C@@H]1O[C@H](CSCC[C@H]([NH3+])C(=O)[O-])[C@@H](O)[C@H]1O.[H]O[H].[H]O[H].[H]O[H].[H+].[H+].[H+].[H+].[H+].[H+].[H+].[H+]
Status: approved, chemically balanced.
Cross-references: MetaCyc RXN-17025

Literature: PMID:23019652, PMID:27268267, PMID:26969410, PMID:31975585, PMID:27611968, PMID:29662207, PMID:23276198, PMID:30026506, PMID:34635813, PMID:38052488
